Satellite Cells in Skeletal Muscle Regeneration—The Effect of Exercise and Age
The Role of Satellite Cells in Skeletal Muscle Regeneration—The Effect of Exercise and Age. Agnieszka Kaczmarek, et al. Biology (Basel). 2021 Oct;10(10):1056. PMC8533525, F2

Notch signaling pathway (The description is in the text).
